Levonorgestrel
Danio rerio, Comparative Toxicogenomics Database, MeSH D016912

Levonorgestrel results in increased expression of mRNA:
- nr3c1, nr3c2 (PMID 22475373)
- cyp19a1b (PMID 27491593)

Levonorgestrel results in decreased expression of mRNA:
- ar (PMID 22475373)

Levonorgestrel results in increased expression of protein:
- cyp19a1b (PMID 27245768)

Levonorgestrel affects the expression of mRNA:
- hsd17b3 (PMID 22475373)

Interactions in context:
- Levonorgestrel binds to and results in increased activity of AR protein (PMID 33049310)
- [ESR1 protein co-treated with Levonorgestrel] results in increased expression of CYP19A1B protein (PMID 27245768)
- [ESR2A protein co-treated with Levonorgestrel] results in increased expression of CYP19A1B protein (PMID 27245768)
- [ESR2B protein co-treated with Levonorgestrel] results in increased expression of CYP19A1B protein (PMID 27245768)
- [Ethinyl Estradiol co-treated with Levonorgestrel] results in increased expression of CYP19A1B mRNA (PMID 27491593)
- Levonorgestrel binds to and results in increased activity of ESR2A protein (PMID 33049310)
- Levonorgestrel binds to and results in increased activity of ESR2B protein (PMID 33049310)
